putative thiamine transport system substrate-binding protein
KEGG ortholog K05777
Symbol: ynjB

[Functional classification]
KEGG Orthology (KO) > Brite Hierarchies > Protein families: signaling and cellular processes > Transporters
Transporters > ABC transporters, prokaryotic type > Mineral and organic ion transporters > Putative thiamine transporter

[Genes in model organisms]
Escherichia coli K-12 MG1655: ynjB

[Cross-references]
COG: COG4134
TC: 3.A.1.19.4

[References]
Moussatova A et al. ATP-binding cassette transporters in Escherichia coli. Biochim Biophys Acta 1778:1757-71 (2008) doi:10.1016/j.bbamem.2008.06.009
